Targets of CBF1
Saccharomyces cerevisiae S288C, Saccharomyces Genome Database

Regulator gene: YJR060W, Cbf1p

Targets (207):
- SNR47 (snR47), ncRNA: chromatin immunoprecipitation-chip
- YNCI0011W (tE(UUC)I), tRNA-Glu: chromatin immunoprecipitation-chip
- CYS3 (YAL012W), cystathionine gamma-lyase CYS3: chromatin immunoprecipitation-chip
- PSK1 (YAL017W), serine/threonine protein kinase PSK1: chromatin immunoprecipitation-chip
- LDS1 (YAL018C), Lds1p: chromatin immunoprecipitation-chip
- DRS2 (YAL026C), aminophospholipid-translocating P4-type ATPase DRS2: chromatin immunoprecipitation-chip
- FLC2 (YAL053W), flavin adenine dinucleotide transporter FLC2: chromatin immunoprecipitation-chip
- ACS1 (YAL054C), acetate--CoA ligase 1: chromatin immunoprecipitation-chip
- PHO11 (YAR071W), acid phosphatase PHO11: microarray RNA expression level
- ATP3 (YBR039W), F1F0 ATP synthase subunit gamma: chromatin immunoprecipitation-chip
- REB1 (YBR049C), DNA-binding protein REB1: chromatin immunoprecipitation-chip
- UBC4 (YBR082C), E2 ubiquitin-conjugating protein UBC4: chromatin immunoprecipitation-chip
- TEC1 (YBR083W), Tec1p: chromatin immunoprecipitation-chip
- PHO5 (YBR093C), acid phosphatase PHO5: microarray RNA expression level
- ARO4 (YBR249C), 3-deoxy-7-phosphoheptulonate synthase ARO4: chromatin immunoprecipitation-chip
- SPO23 (YBR250W), Spo23p: chromatin immunoprecipitation-chip
- RCF3 (YBR255C-A), Rcf3p: chromatin immunoprecipitation-chip
- GLK1 (YCL040W), glucokinase: microarray RNA expression level
- YCL042W, uncharacterized protein: microarray RNA expression level
- CHA1 (YCL064C), L-serine/L-threonine ammonia-lyase CHA1: microarray RNA expression level
- HSP30 (YCR021C), Hsp30p: microarray RNA expression level
- YCR087C-A, uncharacterized protein: chromatin immunoprecipitation-chip
- ABP1 (YCR088W), Abp1p: chromatin immunoprecipitation-chip
- MSH3 (YCR092C), mismatch repair protein MSH3: chromatin immunoprecipitation-chip
- CDC39 (YCR093W), CCR4-NOT core subunit CDC39: chromatin immunoprecipitation-chip
- PTC1 (YDL006W), type 2C protein phosphatase PTC1: chromatin immunoprecipitation-chip
- RPN4 (YDL020C), stress-regulated transcription factor RPN4: chromatin immunoprecipitation-chip
- USO1 (YDL058W), Uso1p: chromatin immunoprecipitation-chip
- RAD59 (YDL059C), Rad59p: chromatin immunoprecipitation-chip
- YDL124W, aldo-keto reductase superfamily protein: microarray RNA expression level
- GYP7 (YDL234C), GTPase-activating protein GYP7: microarray RNA expression level
- YDR042C, uncharacterized protein: chromatin immunoprecipitation-chip
- CDC34 (YDR054C), SCF E2 ubiquitin-protein ligase catalytic subunit CDC34: chromatin immunoprecipitation-chip
- PST1 (YDR055W), Pst1p: chromatin immunoprecipitation-chip; microarray RNA expression level
- TPS2 (YDR074W), trehalose-phosphatase TPS2: microarray RNA expression level
- DOP1 (YDR141C), Dop1p: chromatin immunoprecipitation-chip
- RVB1 (YDR190C), RuvB family ATP-dependent DNA helicase pontin: chromatin immunoprecipitation-chip
- HST4 (YDR191W), NAD-dependent histone deacetylase HST4: chromatin immunoprecipitation-chip
- PHM6 (YDR281C), Phm6p: microarray RNA expression level
- SUR2 (YDR297W), sphingosine hydroxylase: chromatin immunoprecipitation-chip
- APA2 (YDR530C), bifunctional AP-4-A phosphorylase/ADP sulfurylase: chromatin immunoprecipitation-chip
- CAB1 (YDR531W), pantothenate kinase: chromatin immunoprecipitation-chip
- RIP1 (YEL024W), ubiquinol--cytochrome-c reductase catalytic subunit RIP1: chromatin immunoprecipitation-chip
- YEL025C, uncharacterized protein: chromatin immunoprecipitation-chip
- GTA1 (YEL043W), Gta1p: chromatin immunoprecipitation-chip
- SMB1 (YER029C), mRNA splicing protein SMB1: microarray RNA expression level
- SAH1 (YER043C), adenosylhomocysteinase: chromatin immunoprecipitation-chip
- HMF1 (YER057C), putative isoleucine biosynthesis protein HMF1: microarray RNA expression level
- TDA2 (YER071C), Tda2p: chromatin immunoprecipitation-chip
- VTC1 (YER072W), Vtc1p: chromatin immunoprecipitation-chip
- MET6 (YER091C), 5-methyltetrahydropteroyltriglutamate-homocysteine S-methyltransferase: chromatin immunoprecipitation-chip
- IES5 (YER092W), Ies5p: chromatin immunoprecipitation-chip
- PUP3 (YER094C), proteasome core particle subunit beta 3: chromatin immunoprecipitation-chip
- RAD51 (YER095W), recombinase RAD51: chromatin immunoprecipitation-chip
- PRS2 (YER099C), ribose phosphate diphosphokinase subunit PRS2: chromatin immunoprecipitation-chip
- UBC6 (YER100W), E2 ubiquitin-conjugating protein UBC6: chromatin immunoprecipitation-chip
- SWI4 (YER111C), SBF complex DNA-binding subunit SWI4: chromatin immunoprecipitation-chip
- LSM4 (YER112W), U6 snRNA complex subunit LSM4: chromatin immunoprecipitation-chip
- BOI2 (YER114C), Boi2p: chromatin immunoprecipitation-chip
- DSE1 (YER124C), Dse1p: chromatin immunoprecipitation-chip
- RSP5 (YER125W), NEDD4 family E3 ubiquitin-protein ligase: chromatin immunoprecipitation-chip
- SPI1 (YER150W), Spi1p: microarray RNA expression level
- BMH1 (YER177W), 14-3-3 family protein BMH1: chromatin immunoprecipitation-chip
- HSP12 (YFL014W), lipid-binding protein HSP12: microarray RNA expression level
- SMX2 (YFL017W-A), mRNA splicing protein SMX2: chromatin immunoprecipitation-chip
- LPD1 (YFL018C), dihydrolipoyl dehydrogenase: chromatin immunoprecipitation-chip
- BUD27 (YFL023W), prefoldin-like protein: chromatin immunoprecipitation-chip
- EPL1 (YFL024C), Epl1p: chromatin immunoprecipitation-chip
- MET10 (YFR030W), sulfite reductase subunit alpha: chromatin immunoprecipitation-chip
- YMR31 (YFR049W), alpha-ketoglutarate dehydrogenase subunit KGD4: chromatin immunoprecipitation-chip
- OLE1 (YGL055W), stearoyl-CoA 9-desaturase: chromatin immunoprecipitation-chip
- SDS23 (YGL056C), Sds23p: chromatin immunoprecipitation-chip
- SPT16 (YGL207W), chromatin-remodeling protein SPT16: chromatin immunoprecipitation-chip
- GSC2 (YGR032W), 1,3-beta-glucan synthase GSC2: microarray RNA expression level
- FMP48 (YGR052W), protein kinase FMP48: chromatin immunoprecipitation-chip
- ERG25 (YGR060W), methylsterol monooxygenase: chromatin immunoprecipitation-chip
- TPO2 (YGR138C), spermine transporter: microarray RNA expression level
- ELP2 (YGR200C), Elongator subunit ELP2: chromatin immunoprecipitation-chip
- ADE3 (YGR204W), trifunctional formate-tetrahydrofolate ligase/methenyltetrahydrofolate cyclohydrolase/methylenetetrahydrofolate dehydrogenase ADE3: chromatin immunoprecipitation-chip
- HSV2 (YGR223C), phosphatidylinositol-3,5-bisphosphate binding protein HSV2: chromatin immunoprecipitation-chip
- AZR1 (YGR224W), azole transporter: chromatin immunoprecipitation-chip
- PHO81 (YGR233C), Pho81p: chromatin immunoprecipitation-chip
- YHB1 (YGR234W), flavohemoglobin: chromatin immunoprecipitation-chip
- YHR033W, putative glutamate 5-kinase: chromatin immunoprecipitation-chip
- SRB2 (YHR041C), Srb2p: chromatin immunoprecipitation-chip
- NCP1 (YHR042W), NADPH--hemoprotein reductase: chromatin immunoprecipitation-chip
- KSP1 (YHR082C), putative serine/threonine protein kinase KSP1: chromatin immunoprecipitation-chip
- SAM35 (YHR083W), SAM complex subunit SAM35: chromatin immunoprecipitation-chip
- GAR1 (YHR089C), H/ACA snoRNP pseudouridylase subunit GAR1: chromatin immunoprecipitation-chip
- SFB3 (YHR098C), Sfb3p: chromatin immunoprecipitation-chip
- TRA1 (YHR099W), histone acetyltransferase TRA1: chromatin immunoprecipitation-chip
- YHR112C, putative cystathionine beta-lyase: chromatin immunoprecipitation-chip
- APE4 (YHR113W), aspartyl aminopeptidase: chromatin immunoprecipitation-chip
- SPL2 (YHR136C), Spl2p: chromatin immunoprecipitation-chip
- ARO9 (YHR137W), aromatic-amino-acid:2-oxoglutarate transaminase: chromatin immunoprecipitation-chip
- PHO12 (YHR215W), acid phosphatase PHO12: microarray RNA expression level
- ULP2 (YIL031W), SUMO protease ULP2: chromatin immunoprecipitation-chip
- BCY1 (YIL033C), cAMP-dependent protein kinase regulatory subunit BCY1: chromatin immunoprecipitation-chip
- SER33 (YIL074C), phosphoglycerate dehydrogenase SER33: chromatin immunoprecipitation-chip
- AVT7 (YIL088C), Avt7p: chromatin immunoprecipitation-chip
- RHO3 (YIL118W), Rho family GTPase RHO3: chromatin immunoprecipitation-chip
- RPI1 (YIL119C), Rpi1p: chromatin immunoprecipitation-chip
- STH1 (YIL126W), RSC chromatin remodeling complex ATPase subunit STH1: chromatin immunoprecipitation-chip
- RRT14 (YIL127C), Rrt14p: chromatin immunoprecipitation-chip
- PAN1 (YIR006C), actin cytoskeleton-regulatory complex protein PAN1: chromatin immunoprecipitation-chip
- EGH1 (YIR007W), hydrolase: chromatin immunoprecipitation-chip
- MET28 (YIR017C), Met28p: chromatin immunoprecipitation-chip
- YAP5 (YIR018W), Yap5p: chromatin immunoprecipitation-chip
- LSB6 (YJL100W), 1-phosphatidylinositol 4-kinase LSB6: chromatin immunoprecipitation-chip
- GSH1 (YJL101C), glutamate--cysteine ligase: chromatin immunoprecipitation-chip
- UTP10 (YJL109C), snoRNA-binding rRNA-processing protein UTP10: chromatin immunoprecipitation-chip
- PHO86 (YJL117W), Pho86p: chromatin immunoprecipitation-chip
- DPI8 (YJL133C-A), Dpi8p: chromatin immunoprecipitation-chip
- MRS3 (YJL133W), Fe(2+) transporter: chromatin immunoprecipitation-chip
- QCR8 (YJL166W), ubiquinol--cytochrome-c reductase subunit 8: chromatin immunoprecipitation-chip
- ERG20 (YJL167W), bifunctional (2E,6E)-farnesyl diphosphate synthase/dimethylallyltranstransferase: chromatin immunoprecipitation-chip
- SET2 (YJL168C), histone methyltransferase SET2: chromatin immunoprecipitation-chip
- MNN5 (YJL186W), alpha-1,2-mannosyltransferase MNN5: chromatin immunoprecipitation-chip
- SWE1 (YJL187C), tyrosine protein kinase SWE1: chromatin immunoprecipitation-chip
- CBP1 (YJL209W), Cbp1p: chromatin immunoprecipitation-chip
- TDH2 (YJR009C), glyceraldehyde-3-phosphate dehydrogenase (phosphorylating) TDH2: chromatin immunoprecipitation-chip
- MET3 (YJR010W), sulfate adenylyltransferase: chromatin immunoprecipitation-chip
- ILV3 (YJR016C), dihydroxy-acid dehydratase ILV3: microarray RNA expression level
- CBF1 (YJR060W), Cbf1p: chromatin immunoprecipitation-chip
- MET5 (YJR137C), sulfite reductase (NADPH) subunit beta: chromatin immunoprecipitation-chip
- IML1 (YJR138W), GTPase-activating protein IML1: chromatin immunoprecipitation-chip
- RPS4A (YJR145C), 40S ribosomal protein eS4 RPS4A: chromatin immunoprecipitation-chip
- HMS2 (YJR147W), Hms2p: chromatin immunoprecipitation-chip
- CAP1 (YKL007W), Cap1p: chromatin immunoprecipitation-chip
- LAC1 (YKL008C), sphingosine N-acyltransferase LAC1: chromatin immunoprecipitation-chip
- PUT3 (YKL015W), Put3p: chromatin immunoprecipitation-chip
- ATP7 (YKL016C), F1F0 ATP synthase subunit d: chromatin immunoprecipitation-chip
- DPH2 (YKL191W), 2-(3-amino-3-carboxypropyl)histidine synthase: chromatin immunoprecipitation-chip
- ACP1 (YKL192C), acyl carrier protein: chromatin immunoprecipitation-chip
- PSR1 (YLL010C), phosphatase: chromatin immunoprecipitation-chip
- HSP104 (YLL026W), chaperone ATPase HSP104: microarray RNA expression level
- SUL2 (YLR092W), sulfate permease: chromatin immunoprecipitation-chip
- YPS1 (YLR120C), aspartyl protease: microarray RNA expression level
- NCW2 (YLR194C), Ncw2p: microarray RNA expression level
- FRE1 (YLR214W), ferric/cupric-chelate reductase: microarray RNA expression level
- YLR297W, uncharacterized protein: microarray RNA expression level
- ILV5 (YLR355C), ketol-acid reductoisomerase: microarray RNA expression level
- PSP2 (YML017W), Psp2p: chromatin immunoprecipitation-chip
- YML018C, uncharacterized protein: chromatin immunoprecipitation-chip
- TSL1 (YML100W), trehalose 6-phosphate synthase/phosphatase complex subunit: microarray RNA expression level
- YML119W, uncharacterized protein: chromatin immunoprecipitation-chip
- NDI1 (YML120C), NADH-ubiquinone reductase (H(+)-translocating) NDI1: chromatin immunoprecipitation-chip
- GTR1 (YML121W), Rag GTPase GTR1: chromatin immunoprecipitation-chip
- PHO84 (YML123C), phosphate transporter PHO84: chromatin immunoprecipitation-chip
- YPK2 (YMR104C), putative protein kinase YPK2: microarray RNA expression level
- ADE17 (YMR120C), bifunctional phosphoribosylaminoimidazolecarboxamide formyltransferase/IMP cyclohydrolase ADE17: microarray RNA expression level
- YMR196W, uncharacterized protein: chromatin immunoprecipitation-chip
- VTI1 (YMR197C), v-SNARE protein VTI1: chromatin immunoprecipitation-chip
- CIK1 (YMR198W), Cik1p: chromatin immunoprecipitation-chip
- SKY1 (YMR216C), serine/threonine protein kinase SKY1: chromatin immunoprecipitation-chip
- GUA1 (YMR217W), GMP synthase (glutamine-hydrolyzing): chromatin immunoprecipitation-chip
- GAD1 (YMR250W), glutamate decarboxylase GAD1: microarray RNA expression level
- ATM1 (YMR301C), ATP-binding cassette Fe/S cluster precursor transporter ATM1: chromatin immunoprecipitation-chip
- NCE103 (YNL036W), carbonate dehydratase NCE103: chromatin immunoprecipitation-chip; microarray RNA expression level
- IDH1 (YNL037C), isocitrate dehydrogenase (NAD(+)) IDH1: chromatin immunoprecipitation-chip
- MTQ1 (YNL063W), S-adenosylmethionine-dependent methyltransferase: chromatin immunoprecipitation-chip
- YDJ1 (YNL064C), type I HSP40 co-chaperone YDJ1: chromatin immunoprecipitation-chip
- APP1 (YNL094W), phosphatidate phosphatase APP1: chromatin immunoprecipitation-chip
- YNL095C, uncharacterized protein: chromatin immunoprecipitation-chip
- MET4 (YNL103W), Met4p: chromatin immunoprecipitation-chip
- LEU4 (YNL104C), 2-isopropylmalate synthase LEU4: chromatin immunoprecipitation-chip
- YGP1 (YNL160W), Ygp1p: microarray RNA expression level
- CHS1 (YNL192W), chitin synthase CHS1: microarray RNA expression level
- ADE12 (YNL220W), adenylosuccinate synthase: chromatin immunoprecipitation-chip
- POP1 (YNL221C), ribonuclease P/MRP protein subunit POP1: chromatin immunoprecipitation-chip
- CSL4 (YNL232W), exosome non-catalytic core subunit CSL4: chromatin immunoprecipitation-chip
- ATX1 (YNL259C), copper metallochaperone ATX1: microarray RNA expression level
- MET2 (YNL277W), homoserine O-acetyltransferase: chromatin immunoprecipitation-chip
- YNL277W-A, uncharacterized protein: chromatin immunoprecipitation-chip
- POP3 (YNL282W), Pop3p: chromatin immunoprecipitation-chip
- WSC2 (YNL283C), Wsc2p: chromatin immunoprecipitation-chip
- PHO91 (YNR013C), Pho91p: chromatin immunoprecipitation-chip
- YNR014W, uncharacterized protein: chromatin immunoprecipitation-chip
- BRE5 (YNR051C), Bre5p: chromatin immunoprecipitation-chip
- PLB3 (YOL011W), lysophospholipase: microarray RNA expression level
- CMK2 (YOL016C), calmodulin-dependent protein kinase CMK2: microarray RNA expression level
- DDR2 (YOL052C-A), Ddr2p: microarray RNA expression level
- MET22 (YOL064C), 3'(2'),5'-bisphosphate nucleotidase: chromatin immunoprecipitation-chip; microarray RNA expression level
- PKH2 (YOL100W), serine/threonine protein kinase PKH2: chromatin immunoprecipitation-chip
- IZH4 (YOL101C), Izh4p: chromatin immunoprecipitation-chip
- PFK27 (YOL136C), 6-phosphofructo-2-kinase: chromatin immunoprecipitation-chip
- VHS3 (YOR054C), phosphopantothenoylcysteine decarboxylase complex subunit VHS3: chromatin immunoprecipitation-chip
- YNG1 (YOR064C), Yng1p: chromatin immunoprecipitation-chip
- CYT1 (YOR065W), ubiquinol--cytochrome-c reductase catalytic subunit CYT1: chromatin immunoprecipitation-chip
- NUP1 (YOR098C), FG-nucleoporin NUP1: chromatin immunoprecipitation-chip
- KTR1 (YOR099W), alpha-1,2-mannosyltransferase KTR1: chromatin immunoprecipitation-chip
- HIS3 (YOR202W), imidazoleglycerol-phosphate dehydratase HIS3: microarray RNA expression level
- TPO4 (YOR273C), Tpo4p: microarray RNA expression level
- MBF1 (YOR298C-A), multiprotein-bridging factor 1: chromatin immunoprecipitation-chip
- BUD7 (YOR299W), exomer complex subunit: chromatin immunoprecipitation-chip
- SNC2 (YOR327C), SNAP receptor SNC2: chromatin immunoprecipitation-chip
- PDR10 (YOR328W), ATP-binding cassette multidrug transporter PDR10: chromatin immunoprecipitation-chip
- YOR385W, uncharacterized protein: microarray RNA expression level
- CIP1 (YPL014W), Cip1p: microarray RNA expression level
- HRR25 (YPL204W), serine/threonine protein kinase HRR25: chromatin immunoprecipitation-chip
- PGC1 (YPL206C), phosphatidylglycerol phospholipase: chromatin immunoprecipitation-chip
- RVB2 (YPL235W), RuvB family ATP-dependent DNA helicase reptin: chromatin immunoprecipitation-chip
- ENV7 (YPL236C), putative serine/threonine protein kinase ENV7: chromatin immunoprecipitation-chip
- ATG41 (YPL250C), Atg41p: chromatin immunoprecipitation-chip
- HFI1 (YPL254W), Hfi1p: chromatin immunoprecipitation-chip
- RPL11A (YPR102C), 60S ribosomal protein uL5 RPL11A: chromatin immunoprecipitation-chip
- PRE2 (YPR103W), proteasome core particle subunit beta 5: chromatin immunoprecipitation-chip
